Kinetic measurements of one enzymatic reaction
Oryza sativa: ent-sandaracopimaradiene 3-hydroxylase (EC 1.14.14.70), CYP701A8 (Q0DBF4). Source: CYP701A8: a rice ent-kaurene oxidase paralog diverted to more specialized diterpenoid metabolism (PMID 22247270).
  - forward direction; rate law Michaelis-Menten; recombinant; pH 7.2; kcat/Km(ent-Cassa-12,15-diene) 9000 M^-1 s^-1, kcat 0.017 ± 0.001 s^-1, concentration(ent-Cassa-12,15-diene) 1e-06 to 0.0002 M, Km(ent-Cassa-12,15-diene) 2e-06 ± 4e-07 M, concentration(unknown compound) 2.2e-10 M

Reaction: H+ + NADPH + O2 + ent-Cassa-12,15-diene <-> H2O + NADP+ + 3alpha-Hydroxy-ent-cassa-12,15-diene (SABIO-RK)
MetaNetX Reaction: MNXR172673